# licT-bglS

Organism: Bacillus subtilis 168
Source: DBTBS 4.1

Genes
Genes Synonyms Direction Genome position Function COG ID
licT
- 4012866..4013699 COG3711K
bglS licS - 4011842..4012570 COG2273G

Operon evidence: Northern blotting (2.4 kb transcript)
Reference: Schnetz K, et al. (1996)
Comments: The terminator structure downstream of licT leads to a 0.9 kb transcript. In the presence of the beta-glucan lichenan, LicT binds to the ribonuclic antiterminator (RAT) sequence just upstream, alleviating termination at this stem-loop.

Promoters

Binding factor Regulation Location Absolute position Binding seq.(cis-element) Experimental evidence
CcpA Negative ND 4012590..4012603 AGAAAACGCTTTCA Kruger S, et al. (1993): SDM DB
DegU Positive ND ND ND Aymerich S et al. (1986): DB, glucanase activity
LicT Positive ND 4012766..4012805 TGGTAGGATTGTTACTGATAAAGCAGGCAAAACCTAAATT Steinmetz M & Aymerich S (1986): HM
Schnetz K, et al. (1996): beta-glucanase activity, RG S1 NB DB OV
SigA Promoter -48:+5 4013730..4013782 TTTCCCTGATGATATTGACCTAGTACAAAAAGAATGTACAATCAAGATATAGT Schnetz K, et al. (1996): PE

Terminator

Terminator sequence Absolute position Position from stop codon Free energy [kcal/mol] Downstream of
TGAAAGAGCCTGCTGCAATATAGCAGGCTCTTATGATTGTAATGA
     >>>>>>>>>>     <<<<<<<<<<
4011803..4011827
15..39
-19.3
bglS
TAAATTGCAATGAGTGCGGATCATCTCTGTCTGTGCTGATGGTAATTTAGGTTTTTATTT
    >>>>>>>>>>>>>>>>>       <<<<<<<<<<<<<<<<<
4012727..4012767
99..139
-14.8
licT
